Pathway: glycolysis
Organism: Naumovozyma castellii (Yeast) (Saccharomyces castellii)

Class: Carbohydrate degradation

Sub-pathway: pyruvate from D-glyceraldehyde 3-phosphate
Step 5 of 5: Pyruvate kinase, gene PYK1 (NCAS_0A07590), UniProt Q875Z9, EC 2.7.1.40
  pyruvate + ATP = phosphoenolpyruvate + ADP + H(+) [RHEA:18157]
  Cofactors: Mg(2+), K(+)
